Text mining of the figure suggests these Homo sapiens genes: POMC, TGFB1, GH1, PRL, DRD2, CYP19A1, NPY, DRD1, GNRHR, CAT, HOMER1, APOA1, TH, PVALB, GAD1, PCK2, PROC, ESR2, EP300, SLC12A2, AMACR, FOS, SYT7, AR, NFKBIA, SENP1, KLKB1, KRAS

Caption: Pathway analysis of significantly changing expression sub-networks in LMB hypothalamus. The networks shown in the pathway are dopamine receptors DRD1 and DRD2, GABAA receptor, AR, and retinoic acid receptor expression targets. These signaling networks will have a significant impact on neurotransmitter systems that include GABA, catecholamines, and glutamate. Abbreviations are provided in the abbreviation list.
Paper: Sexually dimorphic transcriptomic responses in the teleostean hypothalamus: A case study with the organochlorine pesticide dieldrin. Christopher J. Martyniuk, et al. Neurotoxicology. ;34:105-117. PMC3618895, F4
Pathway figure: Significantly changing expression sub-networks in LMB hypothalamus
